Organism: Acinetobacter baumannii (strain AB307-0294)

Sub-pathway: iminoaspartate from L-aspartate (dehydrogenase route)
Step 1 of 1: L-aspartate dehydrogenase, gene nadX (ABBFA_002656), UniProt B7GY04, EC 1.4.1.21
  L-aspartate + NADP(+) + H2O = oxaloacetate + NH4(+) + NADPH + H(+) [RHEA:11784]
  L-aspartate + NAD(+) + H2O = oxaloacetate + NH4(+) + NADH + H(+) [RHEA:11788]
  Evidence for the pathway: by sequence model

Pathway: NAD(+) biosynthesis (cofactor biosynthesis) in Acinetobacter baumannii (strain AB307-0294).
